L-alanine degradation II (to D-lactate) (MetaCyc pathway; reactions matched in BKMS-react)

1. (R)-lactate + NAD+ = pyruvate + NADH + H+
   enzyme: L-lactate dehydrogenase (EC 1.1.1.27) [Homo sapiens LDHAL6A, LDHAL6B, LDHA, LDHB, LDHC; Mus musculus Ldha, Ldhb, Ldhc; Bacillus subtilis subsp. subtilis str. 168 ldh]; D-lactate dehydrogenase (EC 1.1.1.28) [Escherichia coli K-12 ldhA]; D-2-hydroxyacid dehydrogenase (NAD+) (EC 1.1.1.345)
   note: natural substrates
   ids: KEGG R00704; MetaCyc DLACTDEHYDROGNAD-RXN; SABIO-RK 155; BRENDA BR29291
2. L-alanine + 2-oxoglutarate = pyruvate + L-glutamate
   enzyme: aspartate transaminase (EC 2.6.1.1) [Homo sapiens GOT1L1, GOT1, GOT2; Mus musculus Got1l1, Got1, Got2; Saccharomyces cerevisiae S288C AAT2, AAT1; Escherichia coli K-12 aspC; Arabidopsis thaliana ASP1, ASP2, ASP3, ASP4, ASP5, PAT; Bacillus subtilis subsp. subtilis str. 168 aspB, yhdR]; alanine-oxo-acid transaminase (EC 2.6.1.12); alanine transaminase (EC 2.6.1.2) [Homo sapiens GPT, GPT2; Mus musculus Gpt, Gpt2; Saccharomyces cerevisiae S288C ALT1; Escherichia coli K-12 alaA, alaC; Arabidopsis thaliana ALAAT1, ALAAT2, GGAT1, GGAT2]; 2-aminoethylphosphonate-pyruvate transaminase (EC 2.6.1.37); 2-aminoadipate transaminase (EC 2.6.1.39) [Homo sapiens AADAT; Mus musculus Aadat; Saccharomyces cerevisiae S288C ARO8]; glycine transaminase (EC 2.6.1.4) [Homo sapiens AADAT; Mus musculus Aadat; Arabidopsis thaliana GGAT1, GGAT2]; branched-chain-amino-acid transaminase (EC 2.6.1.42) [Homo sapiens BCAT1, BCAT2; Mus musculus Bcat1, Bcat2; Saccharomyces cerevisiae S288C BAT1, BAT2; Escherichia coli K-12 ilvE; Arabidopsis thaliana BCAT1, BCAT2, BCAT3, BCAT5, BCAT6; Bacillus subtilis subsp. subtilis str. 168 ilvE, ilvK]; tyrosine transaminase (EC 2.6.1.5) [Homo sapiens TAT; Mus musculus Tat; Arabidopsis thaliana ISS1, TAT]; glutamate-prephenate aminotransferase (EC 2.6.1.79) [Arabidopsis thaliana PAT]
   note: natural substrates
   ids: KEGG R00258; MetaCyc ALANINE-AMINOTRANSFERASE-RXN,RXN-13698; SABIO-RK 763; BRENDA BR47397
3. L-glutamate + H2O + NAD+ = 2-oxoglutarate + NH3 + NADH + H+
   enzyme: alanine dehydrogenase (EC 1.4.1.1) [Bacillus subtilis subsp. subtilis str. 168 ald]; glutamate synthase (NADH) (EC 1.4.1.14) [Saccharomyces cerevisiae S288C GLT1; Arabidopsis thaliana GLT1]; glutamate dehydrogenase (EC 1.4.1.2) [Saccharomyces cerevisiae S288C GDH2; Bacillus subtilis subsp. subtilis str. 168 rocG, gudB]; aspartate dehydrogenase (EC 1.4.1.21); secondary-alkyl amine dehydrogenase [NAD(P)+] (EC 1.4.1.28); glutamate dehydrogenase [NAD(P)+] (EC 1.4.1.3) [Homo sapiens GLUD1, GLUD2; Mus musculus Glud1; Arabidopsis thaliana GDH1, GDH2, GSH3]; glutamate dehydrogenase (NADP+) (EC 1.4.1.4) [Saccharomyces cerevisiae S288C GDH1, GDH3; Escherichia coli K-12 gdhA]; L-amino-acid dehydrogenase (EC 1.4.1.5)
   note: NADPH (ec 1.4.1.3 and 1.4.1.4, see R00248); natural substrates
   ids: KEGG R00243; MetaCyc GLUTAMATE-DEHYDROGENASE-NADP+-RXN_WOP,GLUTAMATE-DEHYDROGENASE-RXN; SABIO-RK 755; BRENDA BR36868
Gene names in square brackets are Swiss-Prot proteins with that EC number.